Data on one enzyme class from the literature (BRENDA)

Chuang, L.; Wen, C.H.; Lee, Y.R.; Lin, Y.L.; Hsu, L.R.; Wang, S.Y.; Chu, F.H. Identification, functional characterization, and seasonal expression patterns of five sesquiterpene synthases in Liquidambar formosana (2018), J. Nat. Prod., 81, 1162-1172 .
Organisms: Liquidambar formosana
Natural substrates and products: (2E,6E)-farnesyl diphosphate -> alpha-selinene + diphosphate
Substrates and products: (2E,6E)-farnesyl diphosphate -> alpha-selinene + diphosphate (alpha-selinene i.e. (2R,4aR,8aS)-4,8a-dimethyl-2-(prop-1-en-2-yl)-1,2,3,4,4a,5,6,8a-octahydronaphthalene. The enzyme also produces traces of aromadendrene i.e. (1aR,4aR,7R,7aR,7bS)-1,1,7-trimethyl-4-methylidenedecahydro-1H-cyclopropa[e]azulene)
Expression: down-regulated (seasonal diversification, gene expression of Lf TPS02 is enhanced from the start of the growing season and declines after July); up-regulated (seasonal diversification, gene expression of Lf TPS02 is enhanced from the start of the growing season and declines after July)
Molecular weight: 64488 Da (calculated from sequence)
pI: 5.2 (calculated from sequence)
Cloning: expression in Escherichia coli strain BL21

Iijima, Y.; Davidovich-Rikanati, R.; Fridman, E.; Gang, D.; Bar, E.; Lewinsohn, E.; Pichersky, E. The biochemical and molecular basis for the divergent patterns in the biosynthesis of terpenes and phenylpropenes in the peltate glands of three cultivars of basil (2004), Plant Physiol., 136, 3724-3736 .
Organisms: Ocimum basilicum
Natural substrates and products: (2E,6E)-farnesyl diphosphate -> alpha-selinene + diphosphate
Substrates and products: (2E,6E)-farnesyl diphosphate -> alpha-selinene + diphosphate (alpha-selinene i.e. (2R,4aR,8aS)-4,8a-dimethyl-2-(prop-1-en-2-yl)-1,2,3,4,4a,5,6,8a-octahydronaphthalene. The enzyme also produces traces of beta-selinene i.e. (4aR,7R,8aS)-4a-methyl-1-methylidene-7-(prop-1-en-2-yl)decahydronaphthalene)

Enzyme: EC 4.2.3.198: alpha-selinene synthase.
MetaCyc pathways: selinene biosynthesis
Chuang 2018, Names used: LfTPS2; TPS02
Iijima 2004, Protein: SES (Q5SBP7)
Iijima 2004, Names used: selinene synthase; SES